Drug group: Rimantadine
KEGG drug group DG00650

## Class
Antiviral
DG03029  Anti-influenza virus agent
DG02841  Viral uncoating inhibitor

## Members
D08483  Rimantadine (INN)
D00901  Rimantadine hydrochloride (USP)  <US>

## Comment
ATC code: J05AC02
